MNXR122541: RXN-8908.c

Reaction: S-methyl-L-cysteine + O2 + H2O = H2O2 + S-Methylcysteine S-oxide
Mass and charge balanced.
Compounds:
- S-methyl-L-cysteine (MNXM1372308; chebi:133545), C4H9NO2S, charge 0, SMILES CSC[C@H]([NH3+])C(=O)[O-]
- O2 (MNXM735438; chebi:15379), O2, charge 0, SMILES O=O
- H2O (WATER; mnx:WATER), H2O, charge 0, SMILES [H]O[H]
- H2O2 (MNXM732620; chebi:16240), H2O2, charge 0, SMILES [H]OO[H]
- S-Methylcysteine S-oxide (MNXM8869; chebi:157782), C4H9NO3S, charge 0, SMILES CS(=O)C[C@H](N)C(=O)O

The same reaction in each source database:
- MetaCyc RXN-8908: S-methyl-L-cysteine + dioxygen + H2O => methiin + hydrogen peroxide
- ModelSEED rxn25224 (RXN-8908.c): H2O + O2 + Cysteine, S-methyl- = H2O2 + 3-methylsulfinyl-L-alanine
